A drug

## Properties
  Formula: C34H31N4O6. Cu. 3Na
  Exact mass: 723.1233
  Mol weight: 724.15

## Efficacy
  Deodorizer

The drug described above: Chlorophyllin copper complex sodium (USP)
KEGG drug D06465
Also called: Sodium copper chlorophyllin (JAN); Derifil (TN)

## Classification
  Classification of Japanese OTC drugs > Agents for digestive organs > 10 Antacids
  Classification of Japanese OTC drugs > Other (not belonging to any other category) > 85 Other (not belonging to any other category)
  Risk category of Japanese OTC drugs > Third-class OTC drugs > Inorganic and organic chemicals > Copper chlorophyllin

## Cross-references
  CAS: 11006-34-1
  PubChem: 47208121
  LigandBox: D06465
